# NBR1 (NBR1 autophagy cargo receptor)

Organism: Homo sapiens
Source: PhosphoSitePlus regulatory sites

Modified sites with a known effect (1):
- T586 phosphorylation: HNTPVDVtPCMSPLP | function: protein stabilization; molecular association, regulation; activity, inhibited | protein binding: SQSTM1 (disrupted) | note: inhibits function as a cargo adaptor protein, inhibits protein aggregation; phosphorylation slightly reduces its interaction with SQSTM1 | PMID 24879152

Protein type: Ubiquitin conjugating system
UniProt: Q14596
